Disease: Prion disease
KEGG disease H00061
Category: Neurodegenerative disease

Prion diseases, also termed transmissible spongiform encephalopathies (TSEs), are a group of fatal neurodegenerative diseases that affect humans and a number of other animal species. The etiology of these diseases is thought to be associated with the conversion of a normal protein, PrPC, into an infectious, pathogenic form, PrPSc. The conversion is induced by prion infections (for example, variant Creutzfeldt-Jakob disease (vCJD), iatrogenic CJD, Kuru), mutations (familial CJD, Gerstmann-Straussler-Scheinker syndrome, fatal familial insomnia (FFI)) or unknown factors (sporadic CJD (sCJD)), and is thought to occur after PrPC has reached the plasma membrane or is re-internalized for degradation. The PrPSc form shows greater protease resistance than PrPC and accumulates in affected individuals, often in the form of extracellular plaques. Pathways that may lead to neuronal death comprise oxidative stress, regulated activation of complement, ubiquitin-proteasome and endosomal-lysosomal systems, synaptic alterations and dendritic atrophy, corticosteroid response, and endoplasmic reticulum stress. In addition, the conformational transition could lead to the lost of a beneficial activity of the natively folded protein, PrPC.

Genes
  PRNP (mutation) (prion protein (Kanno blood group))

Networks
  Prion disease (nt06465)
  Pathways of neurodegeneration (nt06466)
  Unfolded protein response (nt06534)

Disease pathway maps
  Prion disease (hsa05020)

Subgroups
  Creutzfeldt-Jacob disease (CJD)
  Gerstmann-Straussler disease (GSD)
  Fatal familial insomnia (FFI)
  Spongiform encephalopathy with neuropsychiatric features

Classification
  Human diseases in ICD-11 classification > 08 Diseases of the nervous system > Human prion diseases > 8E00  Sporadic Creutzfeldt-Jakob Disease
  Human diseases in ICD-11 classification > 08 Diseases of the nervous system > Human prion diseases > 8E01  Acquired prion disease
  Human diseases in ICD-11 classification > 08 Diseases of the nervous system > Human prion diseases > 8E02  Genetic prion diseases
  Human diseases in ICD-11 classification > 08 Diseases of the nervous system > Human prion diseases > 8E03  Variably protease sensitive prionopathy
  Human diseases in ICD-11 classification > 08 Diseases of the nervous system > Human prion diseases > 8E0Y  Other specified human prion diseases
  Pathway-based classification of diseases > Cellular processes > nt06534  Unfolded protein response
  Infectious diseases by law in Japan [br08406.html]

Comment
  Affected region: cerebral cortex, thalamus, brain stem, cerebellum, etc.
  Microscopic lesion: prion plaques

Cross-references
  ICD-11: 8E00 8E01 8E02 8E03 8E0Y
  MeSH: D017096 D007562 D016098 D034062
  OMIM: 123400 137440 600072 606688

References
  Aguzzi A and Polymenidou M. Mammalian prion biology: one century of evolving concepts. Cell 116:313-27 (2004) doi:10.1016/S0092-8674(03)01031-6
  Nitsan Z et al. Familial Creutzfeldt-Jakob disease homozygous to the E200K mutation: clinical characteristics and disease course. J Neurol 267:2455-2458 (2020) PMID:32367297 [CJD]
  Yamamoto S et al. Early abnormality of diffusion-weighted magnetic resonance imaging followed by brain atrophy in a case of Gerstmann-Straussler-Scheinker disease. Arch Neurol 64:450-1 (2007) PMID:17353395 [GSD]
  Harder A et al. Novel twelve-generation kindred of fatal familial insomnia from germany representing the entire spectrum of disease expression. PMID:10588836 [FFI]
  Hall DA et al. PRNP H187R mutation associated with neuropsychiatric disorders in childhood and dementia. Neurology 64:1304-6 (2005) doi:10.1212/01.WNL.0000156911.70131.06
